CASP1: innate immunity interactions
Curated in InnateDB. Organism: Homo sapiens.

- CARD8 interacts with CASP1 (physical association). two hybrid, PMID 19337385; anti tag coimmunoprecipitation, monocyte, peripheral blood, PMID 11821383; anti tag coimmunoprecipitation, epithelial cell, embryonic kidney cell line, PMID 15030775
- CARD8 interacts with CASP1 (physical association; CARD8 dna). two hybrid, PMID 19337385; anti tag coimmunoprecipitation, monocyte, peripheral blood, PMID 11821383; anti tag coimmunoprecipitation, epithelial cell, embryonic kidney cell line, PMID 15030775
- CASP1 interacts with DDX58 (physical association). anti bait coimmunoprecipitation, epithelial cell, bronchial epithelial cell line, PMID 23592984
- CASP1 interacts with IFI16 (physical association). anti bait coimmunoprecipitation, endothelial cell, microvascular endothelial cell, PMID 21575908
- CASP1 interacts with IL18 (physical association). anti bait coimmunoprecipitation, neuroblast, neuroblastoma cell line, PMID 15326478
- CASP1 interacts with NLRP3 (physical association). anti bait coimmunoprecipitation, fibroblast, lung fibroblast cell line, PMID 21385879
- CASP1 physically associates with CASP1 (physical association; CASP1 as self). anti tag coimmunoprecipitation, kidney cell line, PMID 14634131; anti tag western blot, kidney cell line, PMID 11051551; x-ray crystallography, PMID 9987822; x-ray crystallography, PMID 15296730; x-ray crystallography, PMID 7773174; x-ray crystallography, PMID 8035875; x-ray crystallography, PMID 16682620
- CASP1 physically interacts with CARD16 (physical interaction). gst pull down, PMID 11536016
- CASP1 physically interacts with NLRP7 (physical interaction). anti tag coimmunoprecipitation, embryonic kidney cell line, PMID 15817483
- CASP1 physically interacts with Nod2 (physical interaction). anti tag coimmunoprecipitation, kidney cell line, PMID 18511561
- CASP1 physically interacts with TIRAP (physical interaction). gst pull down, kidney cell line, PMID 17360653; anti tag coimmunoprecipitation, kidney cell line, PMID 17360653; two hybrid, PMID 17360653; enzymatic study, PMID 20048342
- Cleavage reaction involving CASP1 and ARHGDIA (protein cleavage; CASP1 as enzyme, ARHGDIA as enzyme target). protease assay, T cell, T-lymphocyte cell line, PMID 19559631
- Cleavage reaction involving CASP1 and CASP1 (protein cleavage; CASP1 as enzyme, CASP1 as enzyme target). protease assay, PMID 8700869
- Cleavage reaction involving CASP1 and Casp2 (protein cleavage; CASP1 as enzyme, Casp2 as enzyme target). protease assay, PMID 9078393
- Cleavage reaction involving CASP1 and IL18 (cleavage; CASP1 as enzyme, IL18 as enzyme target). protease assay, PMID 9121587; protease assay, PMID 9334240
- Cleavage reaction involving CASP1 and IL18 (protein cleavage; CASP1 as enzyme, IL18 as enzyme target). protease assay, neuroblast, neuroblastoma cell line, PMID 15326478; protease assay, PMID 22270365
- Cleavage reaction involving CASP1 and IL1B (protein cleavage; CASP1 as enzyme, IL1B as enzyme target). protease assay, PMID 19439663
- Cleavage reaction involving CASP1 and IL33 (protein cleavage; CASP1 as enzyme, IL33 as enzyme target). protease assay, PMID 19439663
- Cleavage reaction involving CASP1 and Il18 (cleavage; CASP1 as enzyme, Il18 as enzyme target). protease assay, PMID 9121587
- Cleavage reaction involving CASP1 and Il1b (cleavage; CASP1 as enzyme, Il1b as enzyme target). protease assay, PMID 9121587
- Cleavage reaction involving CASP1 and PLA2G4A (cleavage; PLA2G4A as enzyme, CASP1 as enzyme target). protease assay, PMID 9875225
- Cleavage reaction involving CASP3 and CASP1 (protein cleavage; CASP1 as enzyme, CASP3 as enzyme target). protease assay, PMID 8700869
- Cleavage reaction involving EGFR and CASP1 (cleavage; EGFR as enzyme, CASP1 as enzyme target). protease assay, PMID 11226410
- Cleavage reaction involving GZMB and CASP1 (protein cleavage; GZMB as enzyme, CASP1 as enzyme target). protease assay, PMID 8700869
- Cleavage reaction involving IL1B and CASP1 (cleavage; CASP1 as enzyme, IL1B as enzyme target). protease assay, PMID 9121587
- Cleavage reaction involving IL37 and CASP1 (protein cleavage; CASP1 as enzyme, IL37 as enzyme target). protease assay, PMID 12096920
- Cleavage reaction involving MAVS and CASP1 (cleavage reaction; CASP1 as enzyme, MAVS as enzyme target). protease assay, PMID 20032188
- Cleavage reaction involving MEFV and CASP1 (cleavage; CASP1 as enzyme, MEFV as enzyme target). protease assay, PMID 18577712
- Complex of 3 interactors (physical association). affinity chromatography technology, embryonic kidney cell line, PMID 16037825
- Complex of 3 interactors (physical association). affinity chromatography technology, embryonic kidney cell line, PMID 16037825; anti tag coimmunoprecipitation, embryonic kidney cell line, PMID 16037825
- Complex of 3 interactors (physical association). anti tag coimmunoprecipitation, epithelial cell, embryonic kidney cell line, PMID 26638072
- Complex of 4 interactors (physical association). anti bait coimmunoprecipitation, monocyte, peripheral blood, PMID 15030775
- Complex of 4 interactors (physical association). anti tag coimmunoprecipitation, monocyte, peripheral blood, PMID 15030775
- Complex of 4 interactors (physical association). coimmunoprecipitation, monocyte, peripheral blood, PMID 15030775
- Complex of 5 interactors (physical association). anti bait coimmunoprecipitation, astrocyte of the cerebral cortex, PMID 23625868
- Complex of 6 interactors (physical association). fluorescence microscopy, monocyte, peripheral blood, PMID 24803432
- EGR1 interacts with CASP1 (physical association; CASP1 dna). chromatin immunoprecipitation assay, prostate cancer cell line, PMID 19032775
- EP300 interacts with CASP1 (physical association). chromatin immunoprecipitation assays, T cell, T-lymphocyte cell line, PMID 15286281
- IFT57 physically interacts with CASP1 (physical interaction). electrophoretic mobility shift assay, PMID 17898872
- MEFV physically interacts with CASP1 (physical interaction). coimmunoprecipitation, monocyte, peripheral blood, PMID 17431422; anti tag coimmunoprecipitation, kidney cell line, PMID 17431422; coimmunoprecipitation, monocyte, peripheral blood, PMID 16785446; pull down, PMID 16785446
- NLRC4 physically interacts with CASP1 (physical interaction; NLRC4 dna). anti tag coimmunoprecipitation, kidney cell line, PMID 15107016; anti tag coimmunoprecipitation, embryonic kidney cell line, PMID 15882992; coimmunoprecipitation, PMID 15107016
- NLRP1 interacts with CASP1 (physical association). anti bait coimmunoprecipitation, PMID 18511561; anti bait coimmunoprecipitation, epithelial cell, embryonic kidney cell line, PMID 21252346
- NLRP1 interacts with CASP1 (physical association). anti tag coimmunoprecipitation, kidney cell line, PMID 18511561; anti tag coimmunoprecipitation, kidney cell line, PMID 15107016; coimmunoprecipitation, PMID 15107016
- NLRP10 physically interacts with CASP1 (physical interaction). anti tag coimmunoprecipitation, embryonic kidney cell line, PMID 15096476
- NOD2 physically interacts with CASP1 (physical interaction). coimmunoprecipitation, monocyte, peripheral blood, PMID 18511561; anti tag coimmunoprecipitation, kidney cell line, PMID 18511561; anti tag coimmunoprecipitation, kidney cell line, PMID 15107016; coimmunoprecipitation, PMID 15107016
- PAK1 physically interacts with CASP1 (physical interaction). anti bait coimmunoprecipitation, monocyte, peripheral blood, PMID 15561713; pull down, monocyte, peripheral blood, PMID 15561713
- PYCARD interacts with CASP1 (physical association). two hybrid, PMID 19337385; pull down, PMID 11967258; anti tag coimmunoprecipitation, epithelial cell, embryonic kidney cell line, PMID 11967258; anti bait coimmunoprecipitation, fibroblast, lung fibroblast cell line, PMID 21385879
- PYCARD physically interacts with CASP1 (physical interaction). gst pull down, PMID 14634131; anti tag coimmunoprecipitation, kidney cell line, PMID 14634131; coimmunoprecipitation, monocyte, peripheral blood, PMID 14634131; coimmunoprecipitation, kidney cell line, PMID 16585594
- Phosphorylation of CASP1 by PAK1 (phosphorylation; PAK1 as enzyme, CASP1 as enzyme target). protein kinase assay, monocyte, peripheral blood, PMID 15561713
- RIPK2 physically interacts with CASP1 (physical interaction; RIPK2 as self). anti tag coimmunoprecipitation, kidney cell line, PMID 14634131; anti tag coimmunoprecipitation, kidney cell line, PMID 11051551; coimmunoprecipitation, monocyte, peripheral blood, PMID 11051551; anti tag coimmunoprecipitation, kidney cell line, PMID 11536016; anti tag coimmunoprecipitation, kidney cell line, PMID 15039421; coimmunoprecipitation, kidney cell line, PMID 16585594
- TRIM16L physically interacts with CASP1 (physical interaction). anti tag coimmunoprecipitation, fibroblast, kidney cell line, PMID 16575408; coimmunoprecipitation, monocyte, histiocytic lymphoma cell, PMID 16575408